Mxra7, Vim mouse PMID:36647132
GO-CAM causal activity model. Organism: Mus musculus.

Activities:
1. activity of Mxra7 [PMID 36647132]
   is causally upstream of or within wound healing [PMID 36647132]
2. activity of Mxra7 [PMID 36647132]
   is causally upstream of or within gene expression [PMID 36647132]
3. activity of Mxra7 [PMID 36647132]
   is causally upstream of or within signal transduction [PMID 36647132]
4. activity of Mxra7 [PMID 36647132]
   is causally upstream of or within fibroblast migration [PMID 36647132]
5. activity of Mxra7 [PMID 36647132]
   is causally upstream of or within fibroblast proliferation [PMID 36647132]
6. protein binding, enabled by Vim [PMID 36647132]
7. protein binding, enabled by Mxra7 [PMID 36647132]

Gene products: Mxra7, Vim